# TRIM7
Type: protein
Organism: Homo sapiens
Identifier: Q9C029
Protein name: E3 ubiquitin-protein ligase TRIM7

Curated causal relations that act on it:
1. Ub:E2 (complex: E2 conjugating enzyme, Ubiquitin) up-regulates the activity of TRIM7 by ubiquitination.
  Evidence (PMID 34199813; Homo sapiens): The ubiquitination process is mediated sequentially by three classes of enzymes consisting of a Ub-activating enzyme E1, a Ub-conjugating enzyme E2, and a Ub ligase E3. Ub is first activated by E1 in an adenosine 5′-triphosphate (ATP)-dependent manner t